Organism: Mus musculus

Ligands in cell-cell communication lists:
- Gdnf (Glial cell line-derived neurotrophic factor): listed by Baccin 2020, Cain 2020, CellTalkDB, ConnectomeDB2025, Ding 2016, NicheNet v1, OmniPath ligrecextra, Skelly 2018, Yuzwa 2016; inferred from the human pair; stimulation; GrowthFactor; secreted ligand; curators' verdict: not expressed; PMID 10545102, 9482105, 9883723, 14514671, 10829012, 9407096, 9182803, 8674117, 11106404, 20473317, 31535977, 11544105
- Nrtn (Neurturin): listed by Baccin 2020, Cain 2020, CellTalkDB, ConnectomeDB2025, Ding 2016, NicheNet v1, OmniPath ligrecextra, Skelly 2018, Yuzwa 2016; inferred from the human pair; stimulation; GrowthFactor; secreted ligand; curators' verdict: correct; PMID 9407096, 9452475, 9883723, 9182803, 10829012
- Artn (Artemin): listed by Baccin 2020, Cain 2020, CellTalkDB, ConnectomeDB2025, NicheNet v1, OmniPath ligrecextra, Skelly 2018; inferred from the human pair; predicted; GrowthFactor; secreted ligand; curators' verdict: not expressed; PMID 9883723, 28937965, 11544105
- Pspn (Persephin): listed by Baccin 2020, Cain 2020, ConnectomeDB2025, LIANA mouse consensus, NicheNet v1, Skelly 2018; inferred from the human pair; predicted; GrowthFactor; secreted ligand; curators' verdict: not expressed; PMID 20350599
- Ncam1 (Neural cell adhesion molecule 1): listed by Baccin 2020, Cain 2020, LIANA mouse consensus, NicheNet v1, Skelly 2018; predicted; membrane ligand; curators' verdict: incorrect; PMID 12837245
- A1L3Q1: listed by OmniPath ligrecextra; PMID 20350599
- E9QB01: listed by OmniPath ligrecextra; PMID 12837245
- Pik3cb (Phosphatidylinositol 4,5-bisphosphate 3-kinase catalytic subunit beta isoform): listed by NicheNet v1; predicted
- Ret (Proto-oncogene tyrosine-protein kinase receptor Ret): listed by NicheNet v1; predicted

Receptor: Gfra1
Protein name: GDNF family receptor alpha-1